Ortholog: 2-O-(6-phospho-alpha-D-mannosyl)-D-glycerate hydrolase
KEGG ortholog K15524
Symbol: mngB
EC: 3.2.1.-

[Reactions catalysed]
  2-O-(6-Phospho-alpha-mannosyl)-D-glycerate + H2O <=> D-Mannose 6-phosphate + D-Glycerate (R09645)

[Functional classification]
  KEGG Orthology (KO) > Not Included in Pathway or Brite > Unclassified: metabolism > Enzymes with EC numbers

[Genes in model organisms]
  Escherichia coli K-12 MG1655: mngB

[Cross-references]
  COG: COG0383
  CAZy: GH38

[References]
  Sampaio MM et al. Phosphotransferase-mediated transport of the osmolyte 2-O-alpha-mannosyl-D-glycerate in Escherichia coli occurs by the product of the mngA (hrsA) gene and is regulated by the mngR (farR) gene product acting as repressor. J Biol Chem 279:5537-48 (2004) doi:10.1074/jbc.M310980200
